Organism: Escherichia coli O157:H7 (strain EC4115 / EHEC)

Sub-pathway: D-xylulose 5-phosphate from L-arabinose (bacterial route)
Step 1 of 3: L-arabinose isomerase, gene araA (ECH74115_0067), UniProt B5YZ98, EC 5.3.1.4
  beta-L-arabinopyranose = L-ribulose [RHEA:14821]
  Cofactors: Mn(2+)
  Function: Catalyzes the conversion of L-arabinose to L-ribulose.
  Evidence for the pathway: by sequence model
Step 2 of 3: Ribulokinase, gene araB (ECH74115_0068), UniProt B5YZ99, EC 2.7.1.16
  D-ribulose + ATP = D-ribulose 5-phosphate + ADP + H(+) [RHEA:17601]
  L-ribulose + ATP = L-ribulose 5-phosphate + ADP + H(+) [RHEA:22072]
  Evidence for the pathway: by sequence model

Pathway: L-arabinose degradation via L-ribulose (carbohydrate degradation) in Escherichia coli O157:H7 (strain EC4115 / EHEC).
